EC 4.1.1.45: aminocarboxymuconate-semialdehyde decarboxylase

Reaction catalysed:
- (2Z,4Z)-2-amino-3-carboxymuconate 6-semialdehyde + H(+) = 2-aminomuconate 6-semialdehyde + CO2
Other names: picolinic acid decarboxylase
Comments:
- The product rearranges non-enzymically to picolinate.
Class: Lyases (EC 4.-.-.-) > Carbon-carbon lyases (EC 4.1.-.-) > Carboxy-lyases (EC 4.1.1.-)
Rhea reactions: (2Z,4Z)-2-amino-3-carboxymuconate 6-semialdehyde + H(+) = 2-aminomuconate 6-semialdehyde + CO2 (RHEA:16557)
Cofactors recorded on its proteins: Zn(2+) (8)

Swiss-Prot proteins (8 in 8 organisms):
- Bos taurus (Bovine): ACMSD (Q0II68)
- Caenorhabditis elegans: acsd-1 (Q8T8B9)
- Dictyostelium discoideum (Social amoeba): acmsd (Q54LN9)
- Homo sapiens (Human): ACMSD (Q8TDX5)
- Mus musculus (Mouse): Acmsd (Q8R519)
- Pseudomonas fluorescens: nbaD (Q83V25)
- Rattus norvegicus (Rat): Acmsd (Q8R5M5)
- Sus scrofa (Pig): ACMSD (P83662)
